Pathway figure: Orcinol Glucoside Improves Senile Osteoporosis through Attenuating Oxidative Stress and Autophagy of Osteoclast via Activating Nrf2/Keap1 and mTOR Signaling Pathway
Paper: Orcinol Glucoside Improves Senile Osteoporosis through Attenuating Oxidative Stress and Autophagy of Osteoclast via Activating Nrf2/Keap1 and mTOR Signaling Pathway. Wan Gong, et al. Oxid Med Cell Longev. 2022;2022:5410377. PMC9110208, F9
Automatic matches of the figure's words to Homo sapiens gene names (unchecked): KEAP1, MTOR, G6PD, NFATC1, TRAF6, MMP9, CTSK
Automatic matches of the figure's words to Mus musculus gene names (unchecked): Keap1, 106821731, Mtor, Nfatc1, Traf6, Mmp9, Ctsk

Caption: A schematic diagram illustrating the potential mechanism of orcinol glucoside (OG)'s effects in a mouse model of senile osteoporosis. OG inhibited osteoclastogenesis by scavenging ROS, subsequently elevating the expression of antioxidant enzymes via activating the Nrf2/Keap1 pathway and inhibiting autophagy by activating the mTOR pathway. Thus, OG is a promising candidate drug for the treatment of bone disorders related with aging and oxidative stress, especially senile osteoporosis in the future.
